XB-ART-1355:Antagonistic interaction between IGF and Wnt/JNK signaling in convergent extension in Xenopus embryo.
GO-CAM causal activity model. Organism: Xenopus laevis.

Activities:
1. activity of otx2.S [over expression analysis: PMID 16169711]
   is causally upstream of or within gastrulation with mouth forming second [over expression analysis: PMID 16169711]; convergent extension involved in axis elongation [over expression analysis: PMID 16169711]; notochord morphogenesis [over expression analysis: PMID 16169711]; neural tube closure [over expression analysis: PMID 16169711]

2. activity of igf1.S [over expression analysis: PMID 16169711]
   is causally upstream of or within gastrulation with mouth forming second [over expression analysis: PMID 16169711]; notochord morphogenesis [over expression analysis: PMID 16169711]

Gene products: igf1.S, otx2.S